# phosphoenolpyruvate---protein phosphotransferase
EC 2.7.3.9
Class: Transferases > Transferring phosphorus-containing groups > Phosphotransferases with a nitrogenous group as acceptor
Systematic name: phosphoenolpyruvate:protein-L-histidine Npi-phosphotransferase
Also called: phosphoenolpyruvate sugar phosphotransferase enzyme I; phosphopyruvate-protein factor phosphotransferase; phosphopyruvate-protein phosphotransferase; sugar-PEP phosphotransferase enzyme I; phosphoenolpyruvate:protein-L-histidine N-pros-phosphotransferase

Reaction
  phosphoenolpyruvate + protein histidine = pyruvate + protein Npi-phospho-L-histidine

Reactions in KEGG
  Phosphoenolpyruvate + Protein histidine <=> Pyruvate + Protein N(pi)-phospho-L-histidine (R02628)

Substrates
  phosphoenolpyruvate; protein histidine

Products
  pyruvate; protein Npi-phospho-L-histidine

Comment
  Enzyme I of the phosphotransferase system (cf. EC 2.7.1.191, EC 2.7.1.192, EC 2.7.1.193, EC 2.7.1.194, EC 2.7.1.195, EC 2.7.1.196, EC 2.7.1.197, EC 2.7.1.198, EC 2.7.1.199, EC 2.7.1.200, EC 2.7.1.201, EC 2.7.1.202, EC 2.7.1.203, EC 2.7.1.204, EC 2.7.1.205, EC 2.7.1.206, EC 2.7.1.207 and EC 2.7.1.208). Acts only on histidine residues in specific phosphocarrier proteins of low molecular mass (9.5 kDa) involved in bacterial sugar transport. A similar reaction, where the protein is the enzyme EC 2.7.9.2 pyruvate, water dikinase, is part of the mechanism of that enzyme.

Orthologs
  multiphosphoryl transfer protein (ptsA, fryA, K23991): E. coli fryA, ptsA
  phosphotransferase system, enzyme I, PtsP (ptsP, K08484): E. coli ptsP
  multiphosphoryl transfer protein (fruB, K23993)
  phosphoenolpyruvate-protein phosphotransferase (PTS system enzyme I) (ptsI, K08483): E. coli ptsI

History
  EC 2.7.3.9 created 1972

References
  . The bacterial phosphoenolpyruvate: sugar phosphotransferase system. Biochim Biophys Acta 457:213-57 (1976) PMID:187249
